Pyrethrins
Drosophila melanogaster, Comparative Toxicogenomics Database, MeSH D011722

Interactions in context:
- NACP60E gene mutant form results in increased susceptibility to Pyrethrins (PMID 25687544)
